# Pyruvate Metabolism (SMP0000060, PW000054)

Organism: Homo sapiens
Category: Metabolite Pathway / Metabolic

## Summary
Pyruvate is an intermediate compound in the metabolism of fats, proteins, and carbohydrates. It can be formed from glucose via glycolysis or the transamination of alanine. It can be converted into Acetyl-CoA to be used as the primary energy source for the TCA cycle, or converted into oxaloacetate to replenish TCA cycle intermediates. Pyruvate can also be used to synthesize carbohydrates, fatty acids, ketone bodies, alanine, and steroids. In conditions of inssuficient oxygen or in cells with few mitochondria, pyruvate is reduced to lactate in order to re-oxidize NADH back into NAD+ Pyruvate participates in several key reactions and pathways. In glycolysis, phosphoenolpyruvate (PEP) is converted to pyruvate by pyruvate kinase in an highly exergonic and irreversible reaction. In gluconeogenesis, pyruvate carboxylase and PEP carboxykinase are needed to catalyze the conversion of pyruvate to PEP. In fatty acid synthesis, the pyruvate dehydrogenase complex decarboxylates pyruvate to produce acetyl-CoA. In gluconeogenesis, the carboxylation by pyruvate carboxylase produces oxaloacetate. The fate of pyruvate depends on the cell energy charge. In cells or tissues with a high energy charge pyruvate is directed toward gluconeogenesis, but when the energy charge is low pyruvate is preferentially oxidized to CO2 and H2O in the TCA cycle, with generation of 15 equivalents of ATP per pyruvate. The enzymatic activities of the TCA cycle are located in the mitochondrion. When transported into the mitochondrion, pyruvate encounters two principal metabolizing enzymes: pyruvate carboxylase (a gluconeogenic enzyme) and pyruvate dehydrogenase (PDH). With a high cell-energy charge, acetyl-CoA, is able allosterically to activate pyruvate carboxylase, directing pyruvate toward gluconeogenesis. When the energy charge is low CoA is not acylated, pyruvate carboxylase is inactive, and pyruvate is preferentially metabolized via the PDH complex and the enzymes of the TCA cycle to CO2 and H2O.

## Reactions and transport
1. Adenosine monophosphate + Acetoacetyl-CoA + Pyrophosphate => Acetyl adenylate + Adenosine triphosphate + Acetaldehyde; catalysed by Acetyl-coenzyme A synthetase, cytoplasmic (ACSS2); EC 6.2.1.1; in Cytosol
2. Acetaldehyde + NAD + Water => Hydrogen Ion + Acetic acid + NADH; catalysed by Aldehyde dehydrogenase, mitochondrial (ALDH2); EC 1.2.1.3; in Mitochondrion
3. Adenosine triphosphate + Acetic acid <=> Acetyl adenylate + Pyrophosphate; catalysed by Acetyl-coenzyme A synthetase, cytoplasmic (ACSS2); EC 6.2.1.1; in Cytoplasm
4. NAD + L-Malic acid <=> Hydrogen Ion + NADH + Oxalacetic acid; catalysed by Malate dehydrogenase, cytoplasmic (MDH1); in Cytoplasm
5. Oxalacetic acid + Guanosine triphosphate <=> Carbon dioxide + Phosphoenolpyruvic acid + Guanosine diphosphate; catalysed by Phosphoenolpyruvate carboxykinase, cytosolic [GTP] (PCK1); EC 4.1.1.32; in Cytoplasm
6. Acetoacetyl-CoA + Coenzyme A => 2 Acetyl-CoA; catalysed by Acetyl-CoA acetyltransferase, mitochondrial (ACAT1); EC 2.3.1.9; in Mitochondrion
7. Hydrogen carbonate + Adenosine triphosphate + Acetyl-CoA => Malonyl-CoA + Phosphoric acid + Adenosine diphosphate; catalysed by Acetyl-CoA carboxylase 1 (ACACA); in Cytoplasm
8. Water + Acetyl-CoA => Coenzyme A + Acetic acid; catalysed by Acyl-coenzyme A thioesterase 12 (ACOT12); EC 3.1.2.1; in Cytoplasm
9. Hydrogen Ion + NADPH + Lactaldehyde => Propylene glycol + NADP; catalysed by Aldose reductase (AKR1B1); EC 1.1.1.21; in Cytoplasm
10. Water + S-Lactoylglutathione => D-Lactic acid + Hydrogen Ion + Glutathione; catalysed by Hydroxyacylglutathione hydrolase, mitochondrial (HAGH); EC 3.1.2.6; in Cytoplasm
11. 2 Ferricytochrome c + D-Lactic acid <=> 2 Ferrocytochrome c + 2 Hydrogen Ion + Pyruvic acid; catalysed by Probable D-lactate dehydrogenase, mitochondrial (LDHD); EC 1.1.2.4; in Mitochondrion
12. Pyruvic acid + Hydrogen carbonate + Adenosine triphosphate => Oxalacetic acid + Adenosine diphosphate + Phosphate; catalysed by Pyruvate carboxylase, mitochondrial (PC); EC 6.4.1.1; in Cytoplasm
13. Pyruvic acid + Adenosine triphosphate <=> Adenosine diphosphate + Phosphoenolpyruvic acid; catalysed by Pyruvate kinase PKLR (PKLR); EC 2.7.1.40; in Cytoplasm
14. D-Lactaldehyde + NAD <=> Hydrogen Ion + Pyruvaldehyde + NADH; catalysed by Glyoxylate reductase/hydroxypyruvate reductase (GRHPR); in Cytoplasm
15. Acetylphosphate + Water => Acetic acid + Phosphoric acid; catalysed by Acylphosphatase-1 (ACYP1); EC 3.6.1.7; in Cytoplasm
16. S-Lactoylglutathione <=> Pyruvaldehyde + Glutathione; catalysed by Lactoylglutathione lyase (GLO1); EC 4.4.1.5; in Cytoplasm
17. L-Lactic acid + NAD <=> Pyruvic acid + Hydrogen Ion + NADH; catalysed by L-lactate dehydrogenase A chain (LDHA); EC 1.1.1.27; in Cytoplasm
18. L-Malic acid [Mitochondrion] + NADP [Mitochondrion] <=> Carbon dioxide [Mitochondrion] + Hydrogen Ion [Cytoplasm] + Pyruvic acid [Cytoplasm] + NADPH [Mitochondrion]; catalysed by NADP-dependent malic enzyme (ME1) in Mitochondrion; EC 1.1.1.40
19. Lipoamide + Pyruvic acid => Carbon dioxide + S-Acetyldihydrolipoamide-E; catalysed by Pyruvate dehydrogenase E1 (PDHB, PDHA1); EC 1.2.4.1; in Mitochondrion
20. Coenzyme A + S-Acetyldihydrolipoamide-E => Dihydrolipoamide + Acetyl-CoA; catalysed by Dihydrolipoyllysine-residue acetyltransferase component of pyruvate dehydrogenase complex, mitochondrial (DLAT); EC 2.3.1.12; in Cytoplasm
21. NAD + Dihydrolipoamide => Lipoamide + Hydrogen Ion + NADH; catalysed by Dihydrolipoyl dehydrogenase E3 (DLD); EC 1.8.1.4; in Mitochondrion

## Linked pathways
Ketone Body Metabolism (SMP0000071) via Acetoacetyl-CoA; Valine, Leucine, and Isoleucine Degradation (SMP0000032) via Pyruvic acid; Glycolysis (SMP0000040) via Phosphoenolpyruvic acid; Nicotinate and Nicotinamide Metabolism (SMP0000048) via Pyruvic acid; Citric Acid Cycle (SMP0000057) via Oxalacetic acid; Glycine and Serine Metabolism (SMP0000004) via Pyruvaldehyde; Propanoate Metabolism (SMP0000016) via Acetyl-CoA

## Proteins
Glyoxylate reductase/hydroxypyruvate reductase (GRHPR, Q9UBQ7); Lactoylglutathione lyase (GLO1, Q04760); Aldehyde dehydrogenase, mitochondrial (ALDH2, P05091); Acyl-coenzyme A thioesterase 12 (ACOT12, Q8WYK0); Acetyl-coenzyme A synthetase, cytoplasmic (ACSS2, Q9NR19); Acetyl-CoA acetyltransferase, mitochondrial (ACAT1, P24752); Pyruvate dehydrogenase E1 component subunit beta, mitochondrial (PDHB, P11177); Pyruvate carboxylase, mitochondrial (PC, P11498); Ferricytochrome c; Ferrocytochrome c; Hydroxyacylglutathione hydrolase, mitochondrial (HAGH, Q16775); Acylphosphatase-1 (ACYP1, P07311); Phosphoenolpyruvate carboxykinase, cytosolic [GTP] (PCK1, P35558); Pyruvate kinase isozymes R/L (PKLR, P30613); Malate dehydrogenase, cytoplasmic (MDH1, P40925); NADP-dependent malic enzyme (ME1, P48163); Probable D-lactate dehydrogenase, mitochondrial (LDHD, Q86WU2); L-lactate dehydrogenase A chain (LDHA, P00338); Acetyl-CoA carboxylase 1 (ACACA, Q13085); Pyruvate dehydrogenase E1 component subunit alpha, somatic form, mitochondrial (PDHA1, P08559); Dihydrolipoyllysine-residue acetyltransferase component of pyruvate dehydrogenase complex, mitochondrial (DLAT, P10515); Dihydrolipoyl dehydrogenase, mitochondrial (DLD, P09622); Aldose reductase (AKR1B1, P15121)

## Metabolites
Acetaldehyde; Acetic acid; Acetoacetyl-CoA; Acetyl adenylate; Acetyl-CoA; Acetylphosphate; Adenosine diphosphate; Adenosine monophosphate; Adenosine triphosphate; Carbon dioxide; Coenzyme A; D-Lactaldehyde; D-Lactic acid; Dihydrolipoamide; Glutathione; Guanosine diphosphate; Guanosine triphosphate; Hydrogen Ion; Hydrogen carbonate; L-Lactic acid; L-Malic acid; Lactaldehyde; Lipoamide; Malonyl-CoA; NAD; NADH; NADP; NADPH; Oxalacetic acid; Phosphate; Phosphoenolpyruvic acid; Phosphoric acid; Propylene glycol; Pyrophosphate; Pyruvaldehyde; Pyruvic acid; S-Acetyldihydrolipoamide-E; S-Lactoylglutathione; Water

## References
PMID 24363178, PMID 7918683, PMID 8048912, PMID 14702039, PMID 18351441, PMID 1896471, PMID 3126495, PMID 1445295, PMID 8490617, PMID 8325643, PMID 21726808